Compound: (5R,12R,14S)-Dolasta-1(15),8-diene
KEGG compound C22840
Also called: (3aR,4aS,8aR)-3a,8a-Dimethyl-5-methylene-1-(propan-2-yl)-2,3,3a,4,4a,5,6,7,8,8a,9,10-dodecahydrobenzo[f]azulene

Properties
- Formula: C20H32
- Exact mass: 272.2504
- Mol weight: 272.47

Reactions
- Geranylgeranyl diphosphate <=> (5R,12R,14S)-Dolasta-1(15),8-diene + Diphosphate (R13229, EC 4.2.3.214)

Cross-references
- PubChem: 497620193
